Decreased, Neuronal network function in adult brain
Key event 618, AOP-Wiki

Level of organisation: Organ
Organ: brain
Component: process synaptic signaling (GO:0099536), action decreased
Upstream events: N/A, Neurodegeneration; Increase, Oxidative Stress; Sensory axonal peripheral neuropathy; Overactivation, NMDARs
Downstream events: Impairment, Learning and memory; Sensory axonal peripheral neuropathy; Neurological disorder; Neuroinflammation; impaired, Learning and memory

Part of:
- Binding of agonists to ionotropic glutamate receptors in adult brain causes excitotoxicity that mediates neuronal cell death, contributing to learning and memory impairment. (AOP 48, as key event)
- Inhibition of AChE and activation of CYP2E1 leading to sensory axonal peripheral neuropathy and mortality (AOP 450, as key event)
- Neuron defect induced early behavioral change (AOP 471, as key event)

How it works:
Biological state:
In the brain, neurons never work alone. They create a network where the activity of one cell directly influences many others. Each neuron is a specialized cell and when activated, it fires an electrochemical signal along the axon. A neuron fires only if the total signal received at the cell body from the dendrites exceeds a certain level (the firing threshold). The strength of the signal received by a neuron (and therefore its chances of firing) critically depends on the efficacy of the synapses. Each synapse actually contains a synaptic cleft with neurotransmitter that transmits a signal across the gap. During synaptic transmission neurotransmitters are released by a presynaptic neuron and bind to and activate the receptors of the postsynaptic neuron in response to a threshold of action potential. Synaptic transmission relies on: the availability of the neurotransmitter; the release of the neurotransmitter by exocytosis; the binding of the postsynaptic receptor by the neurotransmitter; the functional response of the postsynaptic cell; and the subsequent removal or deactivation of the neurotransmitter.
Neurons form complex networks of synapses through which action potentials travel. When the nerve impulse arrives at the synapse, it may cause the release of neurotransmitters, which influence another (postsynaptic) neuron. The postsynaptic neurons receive inputs from many additional neurons, both excitatory and inhibitory. The excitatory and inhibitory influences are summed (neural summation) resulting in inhibition or "firing" (i.e., generate an action potential) if the threshold potential has been reached. The voltage at which an action potential is triggered happens if enough voltage-dependent sodium channels are activated and the net inward sodium current exceeds all outward currents (Kolb and Whishaw, 2003). Therefore, at the beginning of the action potential, the Na+ channels open and Na+ moves into the axon, causing depolarization. Re-polarization occurs when the K+ channels open and K+ moves out of the axon. This creates a change in polarity between the outside of the cell and the inside. The impulse travels down from the axon hillock in one direction only, to the axon terminal. Here, the neurotransmitter is released releasing neurotransmitter at the synaptic cleft to pass along information to another adjacent neuron. Excitatory inputs bring a neuron closer to a firing threshold, while inhibitory inputs bring the neuron farther from threshold. An action potential is an "all-or-none" event; neurons whose membranes have not reached threshold will not fire, while those that do, will fire.
One of the most influential researchers into neurological systems (Donald Hebb) postulated that learning consisted principally in altering the "strength" of synaptic networking. Recent research in cognitive science, in particular in the area of non-conscious information processing, have further demonstrated the enormous capacity of the human mind to learn simple input-output co-variations from extremely complex stimuli. Consequently, the neurodegeneration and cell death disrupt the natural rhythms of brain network communication. Cognitive disorders are primarily associated with dysfunction of the neurons of the prefrontal cortex, hippocampus and with changes mainly in NMDARs function (Wang et al, 2015).
Biological compartments:
The interface through which neurons interact with their neighbours usually consists of several axon terminals connected via synapses to dendrites on other neurons. If the hippocampal or cortical neurons are damaged or killed by the over-activation of receptors for the excitatory neurotransmitter glutamate, such as the NMDA, kainate and AMPA receptors, the neuronal networking and number of synapses are decreased. Indeed, it has been proved that lesions of the hippocampus in humans prevent the acquisition of new episodic memories suggesting that hippocampus-dependent memory is mediated, at least in part, by hippocampal synaptic plasticity that is a prominent feature of hippocampal synapses of the neuronal network (Neves et al., 2008). Since the finding that the hippocampus plays a pivotal role in long-term memory consolidation (dogma, well established fact in the literature, described in the text books; e.g. Andersen et al., 2007; Byrne, 2008; Eichenbaum, 2002), many proposals have been made regarding its specific role. A prominent view of the mechanisms underlying consolidation of episodic memories involves fast formation (e.g., via Hebbian mechanisms) of strong associations between hippocampal sparse patterns of activity and distributed neocortical representations.
Recent research on the primate prefrontal cortex discovered that the pyramidal cell circuits that generate the persistent firing underlying spatial working memory communicate through synapses on spines containing NMDARs with NR2B subunits (GluN2B) in the post-synaptic density. This contrasts with synapses in the hippocampus and primary visual cortex, where GluN2B receptors are both synaptic and extrasynaptic. Cholinergic stimulation of nicotinic α7 receptors within the glutamate synapse is necessary for NMDAR actions (Wang and Arnsten, 2015).
General role in biology:
Glutamatergic neurotransmission (NMDA, AMPA and KA receptors)
The network of glutamatergic neurons is heavily involved in long-term synaptic plasticity, the main process linked to learning and memory. At the same time over-activation of these neurons (excitotoxicity) leads to neuronal cell death that can be mediated by increased levels of extracellular glutamate or a molecule that behaves as its analogue. Glutamate acts at a variety of ionotropic receptors, including AMPARs, kainate receptors, and NMDARs. The NMDARs have been of particular interest due to their unique properties. They require neuronal depolarization to relieve their Mg++ block, and are permeable to Ca++ that can initiate second-messenger signalling events, such as mediating neuroplasticity or negative feedback through Ca++-sensitive K+ channels. There have been extensive studies on the glutamate NMDAR and AMPAR mechanisms underlying long-term synaptic plasticity in the primary visual cortex and in CA1 neurons of the hippocampus (Liu et al., 2004; Cho et al., 2009; Lüscher and Malenka, 2012).
Neuronal network function and long-term plasticity is also regulated by the levels of AMPAR expression as the number of AMPARs inserted into the post-synaptic density can mediate the degree of spine depolarization and thus the NMDAR opening. Synaptic plasticity in the mature visual cortex appears to be governed by GluN2A subunits, which have faster kinetics than GluN2B. GluN2B receptors are expressed in synapses early in development, but many move to extra-synaptic locations in the mature visual cortex and hippocampus (Goebel-Goody et al., 2009). The actions of NMDARs on the dorsolateral prefrontal cortex neuronal circuitry network underlying spatial working memory in primates and it mechanism is described in detail by Wang and Arnsten (2015). In the hippocampus, there is some evidence that long-term potentiation (LTP) is mediated by synaptic GluN2A, while long-term depression is mediated by extrasynaptic GluN2B receptors (Liu et al., 2004).
Kainate receptors (KARs) also play an important role in neuronal network function. They play a major function in the pre-synaptic terminal, in particular in the hippocampus. Activation of kainate receptors in have been shown to regulate glutamate release (Jane et al., 2009) and to both depress and factilitate transmission in different synapses. Pre-synaptic kainate receptors in the hippocampus facilitate AMPA and NMDA receptor-mediated transmission at mossy fibre-CA3 synapses (Lauri et al, 2005). Activation of post-synaptic KARs facilitates activation of NMDARs as it has been described in the context of DomA exposure.
Role of other neurotransmitters
It is important to stress that other classical neurotransmitter systems also play an important role in learning and memory processes (Blokland 1996). The role of the most critical neurotransmitters has been evaluated in a meta-analysis based on studies of four behavioral tasks relevant for evaluation of rat cognitive functions such as Morris water maze, radial maze, passive avoidance, and spontaneous alternation (Myhrer, 2003). Calculation of impact factors (percentage of significant effects of chemical agents like agonists, antagonists, neurotoxins) showed that glutamate was ranking highest (93), followed by GABA (81), dopamine (81), acetylcholine (81), serotonin (55), and norepinephrine (48).
GABA-ergic receptors: indeed, presynaptic GABA B receptors mediate GABA-dependent inhibition of glutamate release, impacting plasticity of hippocampal synapses and hippocampus-dependent memory function (Vigot et al., 2006). A critical link between GABABR heterodimer conformational dynamics and local regulation of release probability at hippocampal synapses has been recently proved (Laviv et al., 2010).
5-Hydroxytrytamine (serotonin) type 3A receptors (5-HT3ARs), as the only ligand-gated ion channels in the serotonin receptor family, are known to regulate neuronal excitation and release of GABA in hippocampal interneurons, playing also an important role in glutamatergic synaptic plasticity. Deletion of the 5-HT3AR gene in transgenic mice abolished NMDAR-dependent long-term depression (LTD) induced by low-frequency stimulation (LFS) in hippocampal CA1 synapses in slices. In addition, 5-HT3ARs disruption inhibited AMPARs internalization, without altering basal surface levels of AMPARs. These observations revealed an important role of 5-HT3ARs in NMDAR-dependent long-term depression, which is critical for learning behaviours (Yu et al., 2014).
The cholinergic hypothesis claims that the decline in cognitive functions in dementia is predominantly related to a decrease in cholinergic neurotransmission. This hypothesis has led to great interest in the putative involvement of the cholinergic neurotransmission in learning and memory processes (Blokland 1996; Bracco et al., 2014).
Dopamine plays diverse roles in human behaviour and cognition but it is mainly involved in motivation, decision-making, reward processing, attention, working memory and learning (Steinberg and Janak, 2012; Labudda et al., 2010).
Noradrenaline is associated with memory processing as it induces lasting changes in the brain that could sustain memories over time (Gazarini et al., 2013). As confirmed later on its neurotransmission indeed strengthens memory-related synaptic plasticity such as long-term potentiation, allowing memories to be formed and maintained in a more intense and enduring manner, a notion particularly valid for those with emotional content (Joëls et al. 2011). Like other types of memory, an emotional memory has to be consolidated to allow its later retrieval. Accumulating evidence has indicated that noradrenaline acts during these gradual stages to fine-tune the strength and/or persistence of a memory (Guzmán-Ramos et al. 2012; Gazarini et al., 2013).

How it is measured or detected:
Methods that have been previously reviewed and approved by a recognized authority should be included in the Overview section above.
All other methods, including those well established in the published literature, should be described here.
Consider the following criteria when describing each method:
1. Is the assay fit for purpose?
2. Is the assay directly or indirectly (i.e. a surrogate) related to a key event relevant to the final
adverse effect in question?
3. Is the assay repeatable?
4. Is the assay reproducible?
Neuronal network activity is fundamental to brain function and now can be measured using in vitro and in vivo techniques such as:
1. Two-photon imaging of cell populations in vivo that are labelled with fluorescent calcium indicators. Two-photon imaging relies on fluorescence excitation and, in general, necessitates staining of cells with fluorescent dyes. Various staining methods have been developed for in vivo calcium measurements. Single cells can be filled with membrane-impermeable calcium indicators via intracellular recording electrodes or by single-cell electroporation. The basic aspects of in vivo calcium imaging and recent developments that allow evaluation of the neural circuits activity are described by Göbel et al., (2007a).
With new imaging technology, scientists are now better able to visualize neural circuits connecting brain regions in humans. Advances in genetic engineering, microscopy, and computing are enabling scientists to begin to map the connections between individual nerve cells.
2. Optical detection of neuronal spikes both in vivo and in vitro.
Assuming action potential (AP) as the only trigger of calcium influx, spike patterns are directly reflected in the trains of calcium transients. Each fluorescence trace is the convolution of the spike train with the single AP-evoked calcium transient plus added noise. The temporal resolution will be limited by the acquisition rate of the network scanning approach. In addition, the signal-to-noise ratio of fluorescence signals will be a decisive factor for the accuracy of the reconstruction.
3. Microelectrode array (MEA) recordings in primary cultures. Glutamate analogues effects on neuronal network activity can be assessed (Lantz et al., 2014) and neuronal spontaneous activity evaluation is already used for screening purposes (Valdivia et al., 2014).
4. To understand the function of a neural circuit, it is important to discriminate its sub-network components. This is possible through counterstaining of specific neuronal and glial cell types, especially in bulk loaded tissue where markers need not be calcium sensitive. In addition, transgenic mice with fluorescent protein expression in specific neuronal subsets, allow separation of functional signals into different neuronal subtypes (Göbel et al., 2007b).
5. Combined positron emission tomography (PET) and magnetic resonance imaging (MRI) is a new tool to study functional processes in the brain, including the response to a stimulus simultaneously using PET. Functional MRI (fMRI), is used to assesses at the same time fast vascular and oxygenation changes during activation. These results demonstrate the feasibility of combined PET-MRI for the simultaneous study of the brain at activation and rest, revealing comprehensive and complementary information to further decode brain function and brain networks (Wehrl et al., 2013).
6. Seed-based correlative analysis of [18F]fluorodeoxyglucose (FDG)-PET (FDG-PET) differences in images (resting state minus activation) is suitable to identify cerebral networks in rats. Using awake and freely moving animals enables functional network analysis of complex behavioral paradigms (Rohleder et al., 2015).
Although most experiments at present are carried out in anesthetized animals, several approaches for imaging in awake behaving animals have been devised that ultimately aim at directly correlating neuronal network dynamics with behaviour (Dombeck et al., 2007, Arenkiel et al., 2007). Finally, through expression of light-activated channel proteins, it might become possible in the future to not only read-out but also control neuronal networks in vivo (Garaschuk et al., 2006)since with the development of X-ray, CT, and MRI, deep neural networks involved in learning and memory processes can be studied in vivo (Cheng et al., .2014).
7. NMDAR overactivation-induced LTD that decrease number of spine density can be measured in vitro using GFP technology and by cofilin-F-actin quantification (Calabrese et al., 2014).
Current behavioural tests used for evaluating neural network function:
1. The Morris water maze: this test is developed to measure spatial orientation in rats
The rat has to swim around the pool to search for a platform onto which he can escape from the water. In one condition, the platform is visible, rising 1 cm above the water surface. In a Second condition the rat has to learn to find the hidden platform provided it remains in the fixed position relative to distal room cues.
2. Radial maze: In the T-maze version of working memory, the animal has to remember only a single item for each trial. In the radial arm version of the working memory procedure rats have to learn multiple items.
3. Passive avoidance: fear-motivated avoidance tests are usually based on electric current as source of punishment.
4. Spontaneous alternation: spontaneous alternation is spatial alternation and represents a tendency to avoid stimulus re-exposure during exploratory behaviour. T-maze (simple or multiple), Y-maze, and radial maze are used to quantify an innate, unlearned response in rats.
These four behavioural tests are described in detail in the review by Myhrer (Myhrer et al., 2003).

Taxonomic applicability:
The ability to process complex spatiotemporal information through neuronal networking is a fundamental process underlying the behaviour of all higher organisms.
The most studied are the neuronal networks of rodents (e.g Reig et al., 2015) and primates (e.g. Wang and Arnsten, 2015) and extremely large amount of the published data exist to support this topic.
Invertebrates hold neural circuitries in various degrees of complexity and there are studies describing how neurons are organized into functional networks to generate behaviour. (Wong and Wong, 2004; Marder, 1994).

References:
Andersen Per, Richard Morris, David Amaral, Tim Bliss and John O'Keefe, eds., The Hippocampus Book. Oxford University Press. ISBN, 2007, 978-0-19-510027-3.
Arenkiel BR, Peca J, Davison IG, Feliciano C, Deisseroth K, Augustine GJ, Ehlers MD, Feng G. In vivo light-induced activation of neural circuitry in transgenic mice expressing channelrhodopsin-2. Neuron, 2007, 54: 205–218.
Blokland A, Acetylcholine: a neurotransmitter for learning and memory? Brain Research Reviews, 1996, 21: 285-300.
Bracco L, Bessi V, Padiglioni S, Marini S1, Pepeu G., Do cholinesterase inhibitors act primarily on attention deficit? A naturalistic study in Alzheimer's disease patients. J Alzheimers Dis. 2014, 40(3):737-42.
Byrne John H, ed., Learning and Memory: A comprehensive reference. Elsevier. 2008, ISBN 978-0-12-370509-9.
Calabrese B., Saffin JM, Halpain SH. Activity-Dependent Dendritic Spine Shrinkage and Growth Involve Downregulation of Cofilin via Distinct Mechanisms, 2014 DOI: 10.1371/journal.pone.0094787
Cheng Da, Haixian Zhang, Yongsheng Sang. Brain CT Image Classification with Deep Neural Networks,Chapter from Proceedings of the 18th Asia Pacific Symposium on Intelligent and Evolutionary Systems, 2014, Volume 1 of the series Proceedings in Adaptation, Learning and Optimization pp 653-662.
Cho KK, Khibnik L, Philpot BD, Bear MF., The ratio of NR2A/B NMDA receptor subunits determines the qualities of ocular dominance plasticity in visual cortex. Proc Natl Acad Sci USA 2009, 106: 5377–5382.
Dombeck DA, Khabbaz AN, Collman F, Tank DW., Imaging large scale neural activity with cellular resolution in awake mobile mice. Neuron, 2007, 56: 43–57.
Eichenbaum Howard, The Cognitive Neuroscience of Memory. Oxford University Press US. 2002, ISBN 978-0-19-514175-7.
Gazarini L, Cristina A. Jark Stern, Antônio P., Carobrez and Leandro J. Bertoglio. 2013 Enhanced noradrenergic activity potentiates fear memory consolidation and reconsolidation by differentially recruiting α1- and β-adrenergic receptorsCurrent Issue Learning Memory, 2013, 20: 210-219.
Göbel W, Fritjof Helmchen, In Vivo Calcium Imaging of Neural Network Function, Physiology, 2007a, 22: 358-365.
Göbel W, Fritjof Helmchen, New Angles on Neuronal Dendrites In Vivo, Journal of Neurophysiology, 2007b, 98: 3770-3779.
Goebel-Goody SM, Davies KD, Alvestad Linger RM, Freund RK, Browning MD, Phospho-regulation of synaptic and extrasynaptic N-methyl-d-aspartate receptors in adult hippocampal slices. Neuroscience 2009, 158: 1446–1459.
Garaschuk O, Milos RI, Grienberger C, Marandi N, Adelsberger H, Konnerth A., Optical monitoring of brain function in vivo: from neurons to networks. Pflügers Arch., 2006, 453: 385–396.
Guzmán-Ramos K, Osorio-Gómez D, Moreno-Castilla P, Bermúdez-Rattoni F., Post-acquisition release of glutamate and norepinephrine in the amygdala is involved in taste-aversion memory consolidation. Learn Mem., 2012, 19: 231–238.
Jane DE, Lodge D, Collingridge GL. Kainate receptors: pharmacology, function and therapeutic potential. Neuropharmacology. 2009;56(1):90-113.
Joëls M, Fernandez G, Roozendaal B., Stress and emotional memory: A matter of timing. Trends Cogn Sci., 2011, 15: 280–288.
Kolb, Bryan; Whishaw, Ian Q., Fundamentals of Human Neuropsychology (5th ed.). 2003, Worth. pp. 102–104. ISBN 978-0-7167-5300-1.
Labudda K, Brand M, Mertens M, Ollech I, Markowitsch HJ and Woermann FG., Decision making under risk condition in patients with Parkinson’s disease: A behavioural and fMRI study. Behavioral Neurology. 2010, 23(3): 131-143.
Lantz SR1, Mack CM2, Wallace K2, Key EF3, Shafer TJ2, Casida JE3. 2014, Glufosinate binds N-methyl-D-aspartate receptors and increases neuronal network activity in vitro, Neurotoxicology. 2014, 45:38-47.
Lauri S.E., Mikael Segerstråle, Aino Vesikansa, Francois Maingret, Christophe Mulle, Graham L. Collingridge, John T. R. Isaac, Tomi Taira. Endogenous Activation of Kainate Receptors Regulates Glutamate Release and Network Activity in developing Hippocampus. The Journal of Neuroscience, 2005, 25(18): 4473-4484.
Laviv Tal, Inbal Riven, Iftach Dolev, Irena Vertkin, Bartosz Balana, Paul A. Slesinger, Inna Slutsky, Basal GABA Regulates GABABR Conformation and Release Probability at Single Hippocampal Synapses. Neuron, 2010, 67: 253–267.
Liu L, Wong TP, Pozza MF, Lingenhoehl K, Wang Y, Sheng M, et al., Role of NMDA receptor subtypes in governing the direction of hippocampal synaptic plasticity. Science 2004, 304: 1021–1024.
Lüscher C., Malenka RC. NMDA receptor-dependent longterm potentiation and long-term depression (LTP/LTD). Cold Spring Harb Perspect Biol 2012, 4: pii: a005710.
Marder E., Invertebrate neurobiology. Polymorphic neural networks. Curr Biol. 1994, 4: 752-4.
Myhrer T., Neurotransmitter systems involved in learning and memory in the rat: a meta-analysis based on studies of four behavioral tasks. Brain Res Brain Res Rev. 2003, 41(2-3):268-87.
Neves G., Sam F. Cooke & Tim V. P. Bliss, Synaptic plasticity, memory and the hippocampus: a neural network approach to causality. Nature Reviews Neuroscience, 2008, 9: 65-75.
Reig R, Zerlaut Y, Vergara R, Destexhe A, Sanchez-Vives MV., Gain modulation of synaptic inputs by network state in auditory cortex in vivo. J Neurosci. 2015, 35(6) :2689-702.
Rohleder Cathrin, F. Leweke, Bernd Neumaier, Alexander Drzezga, Heike Endepols Characterization of functional neural networks using [18F]fluorodeoxyglucose (FDG)-PET in awake rats. J Nucl Med May 1, 2015, 56 no. supplement 3 1542.
Steinberg EE and Janak PH., Establishing causality for dopamine in neural function and behavior with optogenetics. Brain Research, 2012, 9: 52-63.
Valdivia P., Matt Martin, William R. LeFew, James Ross, Keith A. Houck, Timothy J. Shafer, Multi-well microelectrode array recordings detect neuroactivity of ToxCast compounds, NeuroToxicology, 2014, 44: 204–217.
Vigot, R., Barbieri, S., Brauner-Osborne, H., Turecek, R., Shigemoto, R., Zhang, Y.P., Lujan, R., Jacobson, L.H., Biermann, B., Fritschy, J.M., et al., Differential compartmentalization and distinct functions of GABAB receptor variants. Neuron, 2006, 50: 589–601.
Wang M., Amy F T Arnsten, Contribution of NMDA receptors to dorsolateral prefrontal cortical networks in primates, Neurosci Bull April 1, 2015, 31(2): 191–197
Wehrl Hans F, Mosaddek Hossain, Konrad Lankes, Chih-Chieh Liu, Ilja Bezrukov, Petros Martirosian, Fritz Schick, Gerald Reischl, Bernd J Pichler, Simultaneous PET-MRI reveals brain function in activated and resting state on metabolic, hemodynamic and multiple temporal scales. Nature Medicine, 2013, 19: 1184–1189.
Wong Y.H. and Wong J.T.Y, Invertebrate Neural Networks, Neuro-Signals, 2004, 13, No. 1-2.
Yu Y, Cao DQ, Xu HY, Sun M, Huang ZL, Yung WH, Lu N, Huang Y6., 5-HT3A receptors are required in long-term depression and AMPA receptor internalization. Neuroscience. 2014, 278:105-12.